2 hydrogencarbonate(out) + chloride(in) + Na(+)(out) = 2 hydrogencarbonate(in) + chloride(out) + Na(+)(in)
Rhea reaction RHEA:72739

Participants:
- 2 x hydrogencarbonate (outside): CHEBI:17544; formula CHO3, charge -1; SMILES O=C([O-])O
- chloride (inside): CHEBI:17996; formula Cl, charge -1; SMILES [Cl-]
- Na(+) [sodium(1+)] (outside): CHEBI:29101; formula Na, charge 1; SMILES [Na+]
- 2 x hydrogencarbonate (inside): CHEBI:17544; formula CHO3, charge -1; SMILES O=C([O-])O
- chloride (outside): CHEBI:17996; formula Cl, charge -1; SMILES [Cl-]
- Na(+) [sodium(1+)] (inside): CHEBI:29101; formula Na, charge 1; SMILES [Na+]
Reaction SMILES (left to right): O=C([O-])O.O=C([O-])O.[Cl-].[Na+]>>O=C([O-])O.O=C([O-])O.[Cl-].[Na+]
Status: approved, transport across a membrane, chemically balanced.

Enzymes curated in Swiss-Prot (10 proteins, 4 organisms):
- Homo sapiens (Human): SLC4A8, Electroneutral sodium bicarbonate exchanger 1 (Q2Y0W8; experimental; PMID:18577713); SLC4A10, Sodium-driven chloride bicarbonate exchanger (Q6U841; by similarity); SLC4A9, Anion exchange protein 4 (Q96Q91; experimental; PMID:27114614)
- Mus musculus (Mouse): Slc4a9, Anion exchange protein 4 (A0A494BA31; experimental; PMID:25745107, PMID:27114614); Slc4a10, Sodium-driven chloride bicarbonate exchanger (Q5DTL9; experimental; PMID:20566632); Slc4a8, Electroneutral sodium bicarbonate exchanger 1 (Q8JZR6; experimental; PMID:20389022)
- Rattus norvegicus (Rat): Slc4a8, Electroneutral sodium bicarbonate exchanger 1 (Q6RVG2; experimental; PMID:34584093, PMID:8189393); Slc4a10, Sodium-driven chloride bicarbonate exchanger (Q80ZA5; experimental; PMID:20566632); Slc4a9, Anion exchange protein 4 (Q8K4V2; by similarity)
- Oryctolagus cuniculus (Rabbit): SLC4A9, Anion exchange protein 4 (Q9GKY1; by similarity)

Literature: PMID:27114614, PMID:20389022, PMID:20566632, PMID:11133997
